Regulon: GalR regulon
Organism: Pseudoalteromonas haloplanktis TAC125
Source: RegPrecise 3
Regulator type: Transcription factor
Regulation mode: repressor
Size: 5 genes in 2 operons
Method: comparative genomics reconstruction; positions are relative to the first gene's start codon
Biological process: Galactose utilization
Effector: Galactose
Regulator family: LacI
Regulator locus tag: PSHAa1771
Regulog: GalR - Alteromonadales

Regulated operons:
- galR. Site: AAGGGTAAACGCTTACCCCG at -111 (score 6.3). Genes: galR (PSHAa1771): Transcriptional regulator for galactose utilization, LacI family.
- galT-galK-galP-galM. Site: CGGGGTAAGCGTTTACCCTT at -54 (score 6.3). Genes: galT (PSHAa1770): Galactose-1-phosphate uridylyltransferase (EC 2.7.7.12); galK (PSHAa1769): Galactokinase (EC 2.7.1.6); galP (PSHAa1768): Predicted sodium-dependent galactose transporter; galM (PSHAa1767): Aldose 1-epimerase (EC 5.1.3.3).
